Reaction: 2 O2 + Arachidonate + Reduced acceptor <-> H2O + Acceptor + Prostaglandin H2 (SABIO-RK) (part 2 of 2)

Ovis aries: prostaglandin-endoperoxide synthase (EC 1.14.99.1), PTGS1 (P05979). Source: Design, Synthesis, and Biological Evaluation of New 2-Phenyl-4H-chromen-4-one Derivatives as Selective Cyclooxygenase-2 Inhibitors (PMID 26839798).
  - Reduced acceptor + O2 + Arachidonate => Acceptor + Prostaglandin H2 + H2O; inhibited by 2-[4-(Methylsulfonyl)phenyl]-4H-chromen-4-one
  - Reduced acceptor + Arachidonate + O2 => H2O + Prostaglandin H2 + Acceptor; inhibited by 3-Hydroxy-2-[4-(methylsulfonyl)phenyl]-4H-chromen-4-one
  - Reduced acceptor + Arachidonate + O2 => Prostaglandin H2 + H2O + Acceptor; inhibited by 3-Methoxy-2-[4-(methylsulfonyl)phenyl]-4H-chromen-4-one
  - O2 + Reduced acceptor + Arachidonate => Prostaglandin H2 + Acceptor + H2O; inhibited by 3-Ethoxy-2-[4-(methylsulfonyl)phenyl]-4H-chromen-4-one
  - Arachidonate + Reduced acceptor + O2 => Acceptor + H2O + Prostaglandin H2; inhibited by 3-(Allyloxy)-2-[4-(methylsulfonyl)phenyl]-4H-chromen-4-one
  - O2 + Arachidonate + Reduced acceptor => H2O + Prostaglandin H2 + Acceptor; inhibited by 3-(Benzyloxy)-2-[4-(methylsulfonyl)phenyl]-4H-chromen-4-one
  - O2 + Arachidonate + Reduced acceptor => Acceptor + H2O + Prostaglandin H2; inhibited by 2-[4-(Methylsulfonyl)phenyl]-4-oxo-4H-chromen-3-yl acetate
  - Reduced acceptor + O2 + Arachidonate => Acceptor + Prostaglandin H2 + H2O; inhibited by Celecoxib
Ovis aries: prostaglandin-endoperoxide synthase (EC 1.14.99.1), PTGS1 (P05979). Source: Purification and characterization of recombinant human cyclooxygenase-2 (PMID 7979387).
  - Reduced acceptor + O2 + Arachidonate => Acceptor + H2O + Prostaglandin H2; cofactor Hematin; rate law Michaelis-Menten; 25 °C; Km(Arachidonate) 2.7e-06 ± 2e-07 M, concentration(Hematin) 1e-06 M, concentration(unknown compound) 0.00034 mg/ml, concentration(Arachidonate) 1e-06 to 2e-05 M, concentration(Reduced acceptor) 0.001 M
Ovis aries: prostaglandin-endoperoxide synthase (EC 1.14.99.1), PTGS2 (P79208). Source: Sulfonamido, azidosulfonyl and N-acetylsulfonamido analogues of rofecoxib: 4-[4-(N-acetylsulfonamido)phenyl]-3-(4-methanesulfonylphenyl)-2(5H)furanone is a potent and selective cyclooxygenase-2 inhibitor (PMID 15050636).
  - Arachidonate + Reduced acceptor + O2 => Acceptor + Prostaglandin H2 + H2O; inhibited by 4-[4-(N-Acetylsulfonamido)phenyl]-3-(4-methanesulfonylphenyl)-2(5H)furanone
  - O2 + Arachidonate + Reduced acceptor => H2O + Acceptor + Prostaglandin H2; inhibited by 4-(4-Methanesulfonylphenyl)-3-[4-(N-acetylsulfonamido)phenyl]-2(5H)furanone
  - Arachidonate + O2 + Reduced acceptor => H2O + Prostaglandin H2 + Acceptor; inhibited by 4-(4-Methanesulfonylphenyl)-3-[4-(azidosulfonyl)phenyl]-2(5H)furanone
  - O2 + Reduced acceptor + Arachidonate => Prostaglandin H2 + Acceptor + H2O; inhibited by 4-[4-(Azidosulfonyl)phenyl]-3-(4-methanesulfonylphenyl)-2(5H)furanone
  - Arachidonate + O2 + Reduced acceptor => Prostaglandin H2 + Acceptor + H2O; inhibited by Rofecoxib
Ovis aries: prostaglandin-endoperoxide synthase (EC 1.14.99.1), PTGS2 (P79208). Source: Design, synthesis, and biological evaluation of 1,3-diarylprop-2-en-1-ones : a novel class of cyclooxygenase-2 inhibitors (PMID 16356730).
  - O2 + Arachidonate + Reduced acceptor => Prostaglandin H2 + H2O + Acceptor; inhibited by (E)-3-(4-Methanesulfonylphenyl)-1-phenylprop-2-en-1-one
  - O2 + Arachidonate + Reduced acceptor => Acceptor + Prostaglandin H2 + H2O; inhibited by (E)-3-(4-Methanesulfonylphenyl)-1-(4-methylphenyl)prop-2-en-1-one
  - Arachidonate + O2 + Reduced acceptor => Acceptor + H2O + Prostaglandin H2; inhibited by (E)-1-(4-Fluorophenyl)-3-(4-methanesulfonylphenyl)prop-2-en-1-one
  - Reduced acceptor + O2 + Arachidonate => Acceptor + H2O + Prostaglandin H2; inhibited by (E)-3-(4-Methanesulfonylphenyl)-1-(4-methoxyphenyl)prop-2-en-1-one
  - Reduced acceptor + Arachidonate + O2 => Prostaglandin H2 + H2O + Acceptor; inhibited by (E)-1-(4-Methanesulfonylphenyl)-3-phenylprop-2-en-1-one
  - Arachidonate + Reduced acceptor + O2 => Prostaglandin H2 + H2O + Acceptor; inhibited by (E)-1-(4-Methanesulfonylphenyl)-3-(4-methylphenyl)prop-2-en-1-one
  - O2 + Reduced acceptor + Arachidonate => Prostaglandin H2 + H2O + Acceptor; inhibited by (E)-3-(4-Fluorophenyl)-1-(4-methanesulfonylphenyl)prop-2-en-1-one
  - Reduced acceptor + O2 + Arachidonate => H2O + Acceptor + Prostaglandin H2; inhibited by (E)-1-(4-Methanesulfonylphenyl)-3-(4-methoxyphenyl)prop-2-en-1-one
  - O2 + Arachidonate + Reduced acceptor => Prostaglandin H2 + Acceptor + H2O; inhibited by Rofecoxib
Ovis aries: prostaglandin-endoperoxide synthase (EC 1.14.99.1), PTGS2 (P79208). Source: Synthesis and biological evaluation of 1,3-diphenylprop-2-en-1-ones possessing a methanesulfonamido or an azido pharmacophore as cyclooxygenase-1/-2 inhibitors (PMID 16798002).
  - Arachidonate + O2 + Reduced acceptor => Prostaglandin H2 + H2O + Acceptor; inhibited by (E)-1-(4-Methanesulfonamidophenyl)-3-phenylprop-2-en-1-one; cofactor Heme
  - Reduced acceptor + O2 + Arachidonate => H2O + Prostaglandin H2 + Acceptor; inhibited by (E)-1-(4-Methanesulfonamidophenyl)-3-(4-methylphenyl)prop-2-en-1-one; cofactor Heme
  - Reduced acceptor + Arachidonate + O2 => Prostaglandin H2 + Acceptor + H2O; inhibited by (E)-1-(4-Methanesulfonamidophenyl)-3-(4-methoxyphenyl)prop-2-en-1-one; cofactor Heme
  - Arachidonate + Reduced acceptor + O2 => H2O + Acceptor + Prostaglandin H2; inhibited by (E)-1-(4-Azidophenyl)-3-phenylprop-2-en-1-one; cofactor Heme
  - Reduced acceptor + O2 + Arachidonate => Prostaglandin H2 + Acceptor + H2O; inhibited by (E)-1-(4-Azidophenyl)-3-(4-methylphenyl)prop-2-en-1-one; cofactor Heme
  - O2 + Reduced acceptor + Arachidonate => Prostaglandin H2 + Acceptor + H2O; inhibited by (E)-1-(4-Azidophenyl)-3-(4-fluorophenyl)prop-2-en-1-one; cofactor Heme
  - Reduced acceptor + Arachidonate + O2 => Prostaglandin H2 + H2O + Acceptor; inhibited by (E)-1-(4-Azidophenyl)-3-(4-methoxyphenyl)prop-2-ene-1-one; cofactor Heme
  - Reduced acceptor + Arachidonate + O2 => H2O + Prostaglandin H2 + Acceptor; inhibited by Rofecoxib; cofactor Heme
Ovis aries: prostaglandin-endoperoxide synthase (EC 1.14.99.1), PTGS2 (P79208). Source: Design and synthesis of new rofecoxib analogs as selective cyclooxygenase-2 (COX-2) inhibitors: replacement of the methanesulfonyl pharmacophore by a N-acetylsulfonamido bioisostere (PMID 17706175).
  - O2 + Arachidonate + Reduced acceptor => Acceptor + H2O + Prostaglandin H2; inhibited by 4-[4-(N-Acetylsulfonamido)phenyl]-3-phenyl-2(5H)furanone
  - Arachidonate + O2 + Reduced acceptor => Prostaglandin H2 + Acceptor + H2O; inhibited by 4-[4-(N-Acetylsulfonamido)phenyl]-3-(4-chlorophenyl)-2(5H)furanone
  - O2 + Arachidonate + Reduced acceptor => Acceptor + Prostaglandin H2 + H2O; inhibited by 4-[3-(N-Acetylsulfonamido)phenyl]-3-(4-methylphenyl)-2(5H)furanone
  - Reduced acceptor + O2 + Arachidonate => H2O + Prostaglandin H2 + Acceptor; inhibited by 4-[3-(N-Acetylsulfonamido)phenyl]-3-(4-methoxylphenyl)-2(5H)furanone
  - Reduced acceptor + O2 + Arachidonate => Acceptor + Prostaglandin H2 + H2O; inhibited by Aspirin
Ovis aries: prostaglandin-endoperoxide synthase (EC 1.14.99.1), PTGS2 (P79208). Source: Synthesis of 2,3-diaryl-1,3-thiazolidine-4-one derivatives as selective cyclooxygenase (COX-2) inhibitors (PMID 17822894).
  - Reduced acceptor + Arachidonate + O2 => Acceptor + Prostaglandin H2 + H2O; inhibited by 2-(4-Methylsulfonylphenyl)-3-phenyl-1,3-thiazolidin-4-one
  - O2 + Arachidonate + Reduced acceptor => Prostaglandin H2 + Acceptor + H2O; inhibited by 3-(4-Fluorophenyl)-2-(4-methylsulfonylphenyl)-1,3-thiazolidin-4-one
  - O2 + Arachidonate + Reduced acceptor => H2O + Prostaglandin H2 + Acceptor; inhibited by 3-(4-Methylphenyl)-2-(4-methylsulfonylphenyl)-1,3-thiazolidin-4-one
  - O2 + Arachidonate + Reduced acceptor => Acceptor + H2O + Prostaglandin H2; inhibited by 3-(4-Methoxyphenyl)-2-(4-methylsulfonylphenyl)-1,3-thiazolidin-4-one
  - Arachidonate + O2 + Reduced acceptor => Acceptor + Prostaglandin H2 + H2O; inhibited by Celecoxib
Ovis aries: prostaglandin-endoperoxide synthase (EC 1.14.99.1), PTGS2 (P79208). Source: Design and synthesis of 1,3-diarylurea derivatives as selective cyclooxygenase (COX-2) inhibitors (PMID 18226898).
  - Reduced acceptor + O2 + Arachidonate => Acceptor + H2O + Prostaglandin H2; inhibited by 1-(4-(Methylsulfonyl)phenyl)-3-phenylurea
  - O2 + Reduced acceptor + Arachidonate => H2O + Acceptor + Prostaglandin H2; inhibited by 1-(4-(Methylsulfonyl)phenyl)-3-(4-fluorophenyl)urea
  - O2 + Arachidonate + Reduced acceptor => Prostaglandin H2 + H2O + Acceptor; inhibited by 1-(4-(Methylsulfonyl)phenyl)-3-(4-chlorophenyl)urea
  - O2 + Arachidonate + Reduced acceptor => Acceptor + H2O + Prostaglandin H2; inhibited by 1-(4-(Methylsulfonyl)phenyl)-3-(4-methylphenyl)urea
  - Reduced acceptor + Arachidonate + O2 => Acceptor + Prostaglandin H2 + H2O; inhibited by 1-(4-(Methylsulfonyl)phenyl)-3-(4-methoxyphenyl)urea
  - Reduced acceptor + O2 + Arachidonate => Acceptor + H2O + Prostaglandin H2; inhibited by Celecoxib
Ovis aries: prostaglandin-endoperoxide synthase (EC 1.14.99.1), PTGS2 (P79208). Source: Design and synthesis of 3-alkyl-2-aryl-1,3-thiazinan-4-one derivatives as selective cyclooxygenase (COX-2) inhibitors (PMID 19447036).
  - Reduced acceptor + Arachidonate + O2 => Acceptor + H2O + Prostaglandin H2; inhibited by 3-Benzyl-2-(4-(methylsulfonyl)phenyl)-1,3-thiazinan-4-one
  - Arachidonate + O2 + Reduced acceptor => Acceptor + Prostaglandin H2 + H2O; inhibited by 2-(4-(Methylsulfonyl)phenyl)-3-phenethyl-1,3-thiazinan-4-one
  - Reduced acceptor + O2 + Arachidonate => Acceptor + H2O + Prostaglandin H2; inhibited by 2-(4-(Methylsulfonyl)phenyl)-3-propyl-1,3-thiazinan-4-one
  - O2 + Arachidonate + Reduced acceptor => H2O + Acceptor + Prostaglandin H2; inhibited by 3-Butyl-2-(4-(methylsulfonyl)phenyl)-1,3-thiazinan-4-one
  - Reduced acceptor + Arachidonate + O2 => Acceptor + H2O + Prostaglandin H2; inhibited by 2-(4-(Methylsulfonyl)phenyl)-3-pentyl-1,3-thiazinan-4-one
  - O2 + Arachidonate + Reduced acceptor => Acceptor + H2O + Prostaglandin H2; inhibited by Celecoxib
Ovis aries: prostaglandin-endoperoxide synthase (EC 1.14.99.1), PTGS2 (P79208). Source: Synthesis and biological evaluation of new 4-carboxyl quinoline derivatives as cyclooxygenase-2 inhibitors (PMID 19560931).
  - Reduced acceptor + O2 + Arachidonate => H2O + Prostaglandin H2 + Acceptor; inhibited by 2-(4-(Methylsulfonyl)phenyl)quinoline-4-carboxylic acid
  - Arachidonate + O2 + Reduced acceptor => H2O + Prostaglandin H2 + Acceptor; inhibited by 8-Methyl-2-(4-(methylsulfonyl)phenyl)quinoline-4-carboxylic acid
  - Reduced acceptor + Arachidonate + O2 => Prostaglandin H2 + Acceptor + H2O; inhibited by 7,8-Dimethyl-2-(4-(methylsulfonyl)phenyl)quinoline-4-carboxylic acid
  - O2 + Arachidonate + Reduced acceptor => Prostaglandin H2 + H2O + Acceptor; inhibited by 2-(4-(Methylsulfonyl)phenyl)-8-phenyl-quinoline-4-carboxylic acid
  - Reduced acceptor + Arachidonate + O2 => Prostaglandin H2 + Acceptor + H2O; inhibited by 2-(4-(Methylsulfonyl)phenyl)benzo[h]quinoline-4-carboxylic acid
  - Arachidonate + Reduced acceptor + O2 => Acceptor + H2O + Prostaglandin H2; inhibited by 7,8,9,10-Tetrahydro-2-(4-(methylsulfonyl)phenyl)benzo[h]quinoline-4-carboxylic acid
  - Arachidonate + O2 + Reduced acceptor => H2O + Acceptor + Prostaglandin H2; inhibited by Celecoxib
Ovis aries: prostaglandin-endoperoxide synthase (EC 1.14.99.1), PTGS2 (P79208). Source: Design and synthesis of new 1,3-benzthiazinan-4-one derivatives as selective cyclooxygenase (COX-2) inhibitors (PMID 19596198).
  - Reduced acceptor + O2 + Arachidonate => H2O + Prostaglandin H2 + Acceptor; inhibited by 2-(4-Methylsulfonylphenyl)-3-phenyl-1,3-benzthiazinan-4-one
  - Reduced acceptor + Arachidonate + O2 => Prostaglandin H2 + H2O + Acceptor; inhibited by 3-(4-Fluorophenyl)-2-(4-methylsulfonylphenyl)-1,3-benzthiazinan-4-one
  - Arachidonate + Reduced acceptor + O2 => Prostaglandin H2 + Acceptor + H2O; inhibited by 3-(4-Methylphenyl)-2-(4-methylsulfonylphenyl)-1,3-benzthiazinan-4-one
  - Arachidonate + O2 + Reduced acceptor => Acceptor + Prostaglandin H2 + H2O; inhibited by 3-(4-Methoxyphenyl)-2-(4-methylsulfonylphenyl)-1,3-benzthiazinan-4-one
  - Arachidonate + O2 + Reduced acceptor => Acceptor + Prostaglandin H2 + H2O; inhibited by 3-Benzyl-2-(4-methylsulfonylphenyl)-1,3-benzthiazinan-4-one
  - O2 + Reduced acceptor + Arachidonate => H2O + Prostaglandin H2 + Acceptor; inhibited by 2-(4-Methylsulfonylphenyl)-3-phenethyl-1,3-benzthiazinan-4-one
  - Arachidonate + O2 + Reduced acceptor => Prostaglandin H2 + H2O + Acceptor; inhibited by Celecoxib
Ovis aries: prostaglandin-endoperoxide synthase (EC 1.14.99.1), PTGS2 (P79208). Source: Design, synthesis and biological evaluation of new 2,3-diarylquinoline derivatives as selective cyclooxygenase-2 inhibitors (PMID 20061161).
  - O2 + Reduced acceptor + Arachidonate => Acceptor + H2O + Prostaglandin H2; inhibited by 2-(4-(Methylsulfonyl)phenyl)-3-phenylquinoline
  - Arachidonate + Reduced acceptor + O2 => Prostaglandin H2 + Acceptor + H2O; inhibited by 4-Methyl-2-(4-(methylsulfonyl)phenyl)-3-phenylquinoline
  - Reduced acceptor + O2 + Arachidonate => Prostaglandin H2 + H2O + Acceptor; inhibited by 3,4-Diphenyl-2-(4-(methylsulfonyl)phenyl)-quinoline
  - O2 + Reduced acceptor + Arachidonate => Acceptor + Prostaglandin H2 + H2O; inhibited by 4-Amino-2-(4-(methylsulfonyl)phenyl)-3-phenylquinoline
  - Arachidonate + O2 + Reduced acceptor => Prostaglandin H2 + Acceptor + H2O; inhibited by 2-(4-(Methylsulfonyl)phenyl)-3-phenylquinoline-4-carboxylic acid
  - Arachidonate + Reduced acceptor + O2 => Prostaglandin H2 + H2O + Acceptor; inhibited by Celecoxib
Ovis aries: prostaglandin-endoperoxide synthase (EC 1.14.99.1), PTGS2 (P79208). Source: Design, synthesis, and biological evaluation of ketoprofen analogs as potent cyclooxygenase-2 inhibitors (PMID 20650641).
  - O2 + Reduced acceptor + Arachidonate => Acceptor + H2O + Prostaglandin H2; inhibited by Celecoxib
  - Reduced acceptor + O2 + Arachidonate => Acceptor + Prostaglandin H2 + H2O; inhibited by 2-(4-(Acetamido)phenyl)-8-benzoyl-quinoline-4-carboxylic acid
  - Arachidonate + O2 + Reduced acceptor => Prostaglandin H2 + H2O + Acceptor; inhibited by 2-(4-(Acetamido)phenyl)-6-benzoyl-quinoline-4-carboxylic acid
  - Arachidonate + Reduced acceptor + O2 => Acceptor + Prostaglandin H2 + H2O; inhibited by 8-Benzoyl-2-(4-(methylsulfonyl)phenyl)quinoline-4-carboxylic acid
  - Arachidonate + O2 + Reduced acceptor => Acceptor + H2O + Prostaglandin H2; inhibited by 6-Benzoyl-2-(4-(methylsulfonyl)phenyl)quinoline-4-carboxylic acid
  - Arachidonate + Reduced acceptor + O2 => Prostaglandin H2 + H2O + Acceptor; inhibited by 2-(4-(Azido)phenyl)-8-benzoyl-quinoline-4-carboxylic acid
  - O2 + Reduced acceptor + Arachidonate => H2O + Prostaglandin H2 + Acceptor; inhibited by 2-(4-(Methylsulfonyl)phenyl)quinoline-4-carboxylic acid
  - Arachidonate + Reduced acceptor + O2 => Prostaglandin H2 + Acceptor + H2O; inhibited by 2-(4-(Azido)phenyl)-6-benzoyl-quinoline-4-carboxylic acid
Ovis aries: prostaglandin-endoperoxide synthase (EC 1.14.99.1), PTGS2 (P79208). Source: Design, synthesis and biological evaluation of new (E)- and (Z)-1,2,3-triaryl-2-propen-1-ones as selective COX-2 inhibitors (PMID 20691338).
  - Reduced acceptor + Arachidonate + O2 => Acceptor + H2O + Prostaglandin H2; inhibited by (Z)-1-(4-(Methylsulfonyl)phenyl)-2,3-diphenylprop-2-en-1-one
  - O2 + Reduced acceptor + Arachidonate => Prostaglandin H2 + Acceptor + H2O; inhibited by (E)-3-(4-Fluorophenyl)-1-(4-(methylsulfonyl)phenyl)-2-phenylprop-2-en-1-one
  - Reduced acceptor + O2 + Arachidonate => H2O + Prostaglandin H2 + Acceptor; inhibited by (Z)-3-(4-Fluorophenyl)-1-(4-(methylsulfonyl)phenyl)-2-phenylprop-2-en-1-one
  - O2 + Arachidonate + Reduced acceptor => H2O + Prostaglandin H2 + Acceptor; inhibited by (E)-1-(4-(Methylsulfonyl)phenyl)-2-phenyl-3-p-tolylprop-2-en-1-one
  - O2 + Arachidonate + Reduced acceptor => Prostaglandin H2 + Acceptor + H2O; inhibited by (Z)-1-(4-(Methylsulfonyl)phenyl)-2-phenyl-3-p-tolylprop-2-en-1-one
  - O2 + Reduced acceptor + Arachidonate => H2O + Acceptor + Prostaglandin H2; inhibited by (E)-3-(4-Methoxyphenyl)-1-(4-(methylsulfonyl)phenyl)-2-phenylprop-2-en-1-one
  - O2 + Arachidonate + Reduced acceptor => Prostaglandin H2 + Acceptor + H2O; inhibited by (Z)-3-(4-Methoxyphenyl)-1-(4-(methylsulfonyl)phenyl)-2-phenylprop-2-en-1-one
  - Arachidonate + Reduced acceptor + O2 => H2O + Acceptor + Prostaglandin H2; inhibited by (E)-3-(4-Hydroxyphenyl)-1-(4-(methylsulfonyl)phenyl)-2-phenylprop-2-en-1-one
  - Arachidonate + Reduced acceptor + O2 => H2O + Prostaglandin H2 + Acceptor; inhibited by (E)-1-(4-(Methylsulfonyl)phenyl)-2-phenyl-3-(thiophen-2-yl)prop-2-en-1-one
  - Reduced acceptor + Arachidonate + O2 => Prostaglandin H2 + H2O + Acceptor; inhibited by 1-(4-(Methylsulfonyl)phenyl)-2-phenyl-3-(pyridin-4-yl)prop-2-en-1-one
  - Arachidonate + Reduced acceptor + O2 => Prostaglandin H2 + H2O + Acceptor; inhibited by Celecoxib
Ovis aries: prostaglandin-endoperoxide synthase (EC 1.14.99.1), PTGS2 (P79208). Source: Design, synthesis and biological evaluation of new 5,5-diarylhydantoin derivatives as selective cyclooxygenase-2 inhibitors (PMID 21886896).
  - Arachidonate + Reduced acceptor + O2 => H2O + Prostaglandin H2 + Acceptor; inhibited by Celecoxib
  - Reduced acceptor + O2 + Arachidonate => Acceptor + H2O + Prostaglandin H2; inhibited by 5-(4-(Methylsulfonyl)phenyl)-5-phenyl-N-3-propyl-hydantoin
  - Arachidonate + O2 + Reduced acceptor => Acceptor + H2O + Prostaglandin H2; inhibited by N-3-Ethyl-5-(4-(methylsulfonyl)phenyl)-5-phenylhydantoin
  - O2 + Reduced acceptor + Arachidonate => H2O + Acceptor + Prostaglandin H2; inhibited by N-3-Methyl-5-(4-(methylsulfonyl)phenyl)-5-phenylhydantoin
  - Arachidonate + O2 + Reduced acceptor => Acceptor + H2O + Prostaglandin H2; inhibited by 5-[4-(Methylsulfonyl)phenyl]-5-phenylhydantoin
Ovis aries: prostaglandin-endoperoxide synthase (EC 1.14.99.1), PTGS2 (P79208). Source: Design and synthesis of new 1,3-benzdiazinan-4-one derivatives as selective cyclooxygenase (COX-2) inhibitors (PMID 22076641).
  - Arachidonate + O2 + Reduced acceptor => Acceptor + H2O + Prostaglandin H2; inhibited by Celecoxib; cofactor Heme
  - Reduced acceptor + Arachidonate + O2 => Acceptor + H2O + Prostaglandin H2; inhibited by 2-(4-Methylsulfonylphenyl)-3-phenyl-1,3-benzdiazinan-4-one; cofactor Heme
  - Arachidonate + O2 + Reduced acceptor => H2O + Acceptor + Prostaglandin H2; inhibited by 3-(4-Fluorophenyl)-2-(4-methylsulfonylphenyl)-1,3-benzdiazinan-4-one; cofactor Heme
  - Arachidonate + Reduced acceptor + O2 => Prostaglandin H2 + H2O + Acceptor; inhibited by 3-(4-Chlorophenyl)-2-(4-methylsulfonylphenyl)-1,3-benzdiazinan-4-one; cofactor Heme
  - Arachidonate + O2 + Reduced acceptor => Prostaglandin H2 + H2O + Acceptor; inhibited by 3-(4-Methylphenyl)-2-(4-methylsulfonylphenyl)-1,3-benzdiazinan-4-one; cofactor Heme
  - Reduced acceptor + Arachidonate + O2 => Acceptor + Prostaglandin H2 + H2O; inhibited by 3-(4-Methoxyphenyl)-2-(4-methylsulfonylphenyl)-1,3-benzdiazinan-4-one; cofactor Heme
  - Arachidonate + O2 + Reduced acceptor => Acceptor + H2O + Prostaglandin H2; inhibited by 3-(4-Methylsulfonylphenyl)-2-phenyl-1,3-benzdiazinan-4-one; cofactor Heme
  - Reduced acceptor + O2 + Arachidonate => Acceptor + H2O + Prostaglandin H2; inhibited by 2-(4-Fluorophenyl)-3-(4-methylsulfonylphenyl)-1,3-benzdiazinan-(4-onesulfonylphenyl)-1,3-benzdiazinan-4-one; cofactor Heme
  - Reduced acceptor + Arachidonate + O2 => H2O + Prostaglandin H2 + Acceptor; inhibited by 2-(4-Chlorophenyl)-3-(4-methylsulfonylphenyl)-1,3-benzdiazinan-4-one; cofactor Heme
  - Arachidonate + Reduced acceptor + O2 => Acceptor + Prostaglandin H2 + H2O; inhibited by 2-(4-Methylphenyl)-3-(4-methylsulfonylphenyl)-1,3-benzdiazinan-4-one; cofactor Heme
  - O2 + Arachidonate + Reduced acceptor => Prostaglandin H2 + Acceptor + H2O; inhibited by 2-(4-Methoxyphenyl)-3-(4-methylsulfonylphenyl)-1,3-benzdiazinan-4-one; cofactor Heme
Ovis aries: prostaglandin-endoperoxide synthase (EC 1.14.99.1), PTGS2 (P79208). Source: Design, Synthesis, and Biological Evaluation of New 2-Phenyl-4H-chromen-4-one Derivatives as Selective Cyclooxygenase-2 Inhibitors (PMID 26839798).
  - Arachidonate + O2 + Reduced acceptor => Acceptor + H2O + Prostaglandin H2; inhibited by 2-[4-(Methylsulfonyl)phenyl]-4H-chromen-4-one
  - Reduced acceptor + O2 + Arachidonate => Prostaglandin H2 + H2O + Acceptor; inhibited by 3-Hydroxy-2-[4-(methylsulfonyl)phenyl]-4H-chromen-4-one
  - O2 + Reduced acceptor + Arachidonate => H2O + Acceptor + Prostaglandin H2; inhibited by 3-Methoxy-2-[4-(methylsulfonyl)phenyl]-4H-chromen-4-one
  - O2 + Arachidonate + Reduced acceptor => H2O + Acceptor + Prostaglandin H2; inhibited by 3-Ethoxy-2-[4-(methylsulfonyl)phenyl]-4H-chromen-4-one
  - Reduced acceptor + O2 + Arachidonate => H2O + Prostaglandin H2 + Acceptor; inhibited by 3-(Allyloxy)-2-[4-(methylsulfonyl)phenyl]-4H-chromen-4-one
  - Arachidonate + Reduced acceptor + O2 => Prostaglandin H2 + Acceptor + H2O; inhibited by 3-(Benzyloxy)-2-[4-(methylsulfonyl)phenyl]-4H-chromen-4-one
  - O2 + Arachidonate + Reduced acceptor => H2O + Acceptor + Prostaglandin H2; inhibited by 2-[4-(Methylsulfonyl)phenyl]-4-oxo-4H-chromen-3-yl acetate
  - Arachidonate + O2 + Reduced acceptor => Prostaglandin H2 + Acceptor + H2O; inhibited by Celecoxib
Salvelinus fontinalis: prostaglandin-endoperoxide synthase (EC 1.14.99.1), PGS-1 (Q9PTN3). Source: Divergent cyclooxygenase responses to fatty acid structure and peroxide level in fish and mammalian prostaglandin H synthases (PMID 16770009).
  - O2 + Arachidonate + Reduced acceptor => Acceptor + Prostaglandin H2 + H2O; rate law Michaelis-Menten; recombinant; pH 7.2, 25 °C; concentration(Arachidonate) 2e-06 to 0.00015 M, Km(Arachidonate) 1.3e-05 ± 2e-06 M
Salvelinus fontinalis: prostaglandin-endoperoxide synthase (EC 1.14.99.1), PGS-2 (Q9PW89). Source: Divergent cyclooxygenase responses to fatty acid structure and peroxide level in fish and mammalian prostaglandin H synthases (PMID 16770009).
  - Reduced acceptor + Arachidonate + O2 => Prostaglandin H2 + Acceptor + H2O; inhibited by Aspirin
  - Reduced acceptor + O2 + Arachidonate => Acceptor + Prostaglandin H2 + H2O; rate law Michaelis-Menten; recombinant; pH 7.2, 25 °C; concentration(Arachidonate) 2e-06 to 0.00015 M, Km(Arachidonate) 2.4e-06 ± 3e-07 M